Glycerolipid metabolism in Komagataella pastoris
Subsystem of Irani2015 - Genome-scale metabolic model of P.pastoris N-glycosylation (BioModels BIOMD0000001096), a genome-scale metabolic model of Komagataella pastoris. It holds 12 reactions and 13 genes.

- 1,2-Diacyl-sn-glycerol_C5H6O5R2 + Phospholipids => Triacylglycerol_C6H5O6R3 + Lysophospholipid_C4H7O7PR2 in the cytosol. Phospholipid:1,2-diacyl-sn-glycerol O-acyltransferase, encoded by (PAS_chr3_0218) or (PAS_chr1-1_0009) or (PAS_chr2-1_0878).
- H2O_H2O + Triacylglycerol_C6H5O6R3 => 0.1265 (9Z,12Z,15Z)-Octadecatrienoic acid_C18H30O2 + 0.167 Hexadecanoic acid_C16H32O2 + 0.0305 Octadecanoic acid_C18H36O2 + 0.3415 (9Z)-Octadecenoic acid_C18H34O2 + 0.293 (9Z,12Z)-Octadecadienoic acid_C18H32O2 + 1,2-Diacyl-sn-glycerol 3-phosphate + 0.0415 (9Z)-hexadecenoic acid in the cytosol. triacylglycerol acylhydrolase, encoded by (PAS_chr2-1_0279) or (PAS_chr2-1_0794).
- H2O_H2O + 1,2-Diacyl-sn-glycerol 3-phosphate => 0.1265 (9Z,12Z,15Z)-Octadecatrienoic acid_C18H30O2 + 0.167 Hexadecanoic acid_C16H32O2 + 0.0305 Octadecanoic acid_C18H36O2 + 0.3415 (9Z)-Octadecenoic acid_C18H34O2 + 0.293 (9Z,12Z)-Octadecadienoic acid_C18H32O2 + 1-Acyl-sn-glycerol 3-phosphate_C4H8O7PR + 0.0415 (9Z)-hexadecenoic acid in the cytosol. triacylglycerol acylhydrolase, encoded by (PAS_chr2-1_0279) or (PAS_chr2-1_0794).
- 0.167 Palmitoyl-CoA_C37H66N7O17P3S + 0.3415 (9Z)-Octadecenoyl-CoA_C39H68N7O17P3S + 0.293 (9Z,12Z)-Octadecadienoyl-CoA_C39H66N7O17P3S + 0.1265 (9Z,12Z,15Z)-Octadecatrienoyl-CoA_C39H64N7O17P3S + 0.0305 Stearoyl-CoA_C39H70N7O17P3S + 1-Acyl-sn-glycerol 3-phosphate_C4H8O7PR + 0.0415 (9Z)-hexadecenoyl-CoA => CoA_C21H36N7O16P3S + 1,2-Diacyl-sn-glycerol 3-phosphate_C5H7O8PR2 in the cytosol. acyl-CoA:1-acyl-sn-glycerol-3-phosphate 2-O-acyltransferase, encoded by (PAS_chr1-3_0156) or (PAS_chr3_0271).
- 0.167 Palmitoyl-CoA_C37H66N7O17P3S + 0.3415 (9Z)-Octadecenoyl-CoA_C39H68N7O17P3S + 0.293 (9Z,12Z)-Octadecadienoyl-CoA_C39H66N7O17P3S + 0.1265 (9Z,12Z,15Z)-Octadecatrienoyl-CoA_C39H64N7O17P3S + 0.0305 Stearoyl-CoA_C39H70N7O17P3S + 1,2-Diacyl-sn-glycerol 3-phosphate_C5H7O8PR2 + 0.0415 (9Z)-hexadecenoyl-CoA => CoA_C21H36N7O16P3S + Triacylglycerol_C6H5O6R3 in the cytosol. acyl-CoA:1,2-diacyl-sn-glycerol O-acyltransferase, encoded by (PAS_chr2-1_0694) or (PAS_chr3_0218).
- H2O_H2O + 1-Acyl-sn-glycerol 3-phosphate_C4H8O7PR => 0.1265 (9Z,12Z,15Z)-Octadecatrienoic acid_C18H30O2 + 0.167 Hexadecanoic acid_C16H32O2 + 0.0305 Octadecanoic acid_C18H36O2 + 0.3415 (9Z)-Octadecenoic acid_C18H34O2 + 0.293 (9Z,12Z)-Octadecadienoic acid_C18H32O2 + sn-Glycerol 3-phosphate_C3H9O6P + 0.0415 (9Z)-hexadecenoic acid in the cytosol. triacylglycerol acylhydrolase, encoded by (PAS_chr2-1_0279) or (PAS_chr2-1_0794).
- 0.167 Palmitoyl-CoA_C37H66N7O17P3S + 0.3415 (9Z)-Octadecenoyl-CoA_C39H68N7O17P3S + 0.293 (9Z,12Z)-Octadecadienoyl-CoA_C39H66N7O17P3S + 0.1265 (9Z,12Z,15Z)-Octadecatrienoyl-CoA_C39H64N7O17P3S + 0.0305 Stearoyl-CoA_C39H70N7O17P3S + sn-Glycerol 3-phosphate_C3H9O6P + 0.0415 (9Z)-hexadecenoyl-CoA => CoA_C21H36N7O16P3S + 1-Acyl-sn-glycerol 3-phosphate_C4H8O7PR in the cytosol. acyl-CoA:sn-glycerol-3-phosphate 1-O-acyltransferase, encoded by (PAS_chr1-3_0081) or (PAS_chr3_0073).
- H2O_H2O + sn-Glycerol 3-phosphate_C3H9O6P => Orthophosphate_H3O4P + Glycerol_C3H8O3 in the cytosol. sn-glycerol-3-phosphate phosphohydrolase, encoded by PAS_chr2-1_0016.
- NAD+_C21H27N7O14P2 + Glycerol_C3H8O3 <=> NADH_C21H29N7O14P2 + H+_H + D-Glyceraldehyde_C3H6O3 in the cytosol. Glycerol:NAD+ oxidoreductase, no gene assigned.
- H+_H + NADPH_C21H30N7O17P3 + D-Glyceraldehyde_C3H6O3 => NADP+_C21H28N7O17P3 + Glycerol_C3H8O3 in the cytosol. Glycerol:NADP+ oxidoreductase, no gene assigned.
- ATP_C10H16N5O13P3 + Glycerol_C3H8O3 => ADP_C10H15N5O10P2 + sn-Glycerol 3-phosphate_C3H9O6P in the cytosol. ATP:glycerol 3-phosphotransferase, encoded by PAS_chr4_0783.
- ATP_C10H16N5O13P3 + Glycerone_C3H6O3 => ADP_C10H15N5O10P2 + Glycerone phosphate_C3H7O6P in the cytosol. ATP:glycerone phosphotransferase, encoded by PAS_chr3_0841.